# succinate dehydrogenase iron-sulfur subunit
KEGG ortholog K25995
Symbol: frdB, fdrB
EC: 1.3.5.1, 7.1.1.12

[Reactions catalysed]
  Quinone + Succinate <=> Hydroquinone + Fumarate (R02164)

[Pathways]
  Citrate cycle (TCA cycle) (map00020)
  Oxidative phosphorylation (map00190)
  Pyruvate metabolism (map00620)
  Butanoate metabolism (map00650)
  Carbon fixation pathways in prokaryotes (map00720)
  Metabolic pathways (map01100)
  Biosynthesis of secondary metabolites (map01110)
  Microbial metabolism in diverse environments (map01120)

[Functional classification]
  Enzymes > 1. Oxidoreductases > 1.3  Acting on the CH-CH group of donors > 1.3.5  With a quinone or related compound as acceptor > 1.3.5.1  succinate dehydrogenase
  Enzymes > 7. Translocases > 7.1  Catalysing the translocation of protons > 7.1.1  Linked to oxidoreductase reactions > 7.1.1.12  succinate dehydrogenase (electrogenic, proton-motive force generating)

[Cross-references]
  COG: COG0479

[References]
  Simon J et al. Deletion and site-directed mutagenesis of the Wolinella succinogenes fumarate reductase operon. Eur J Biochem 251:418-26 (1998) PMID:9492313
  Guan HH et al. Structural insights into the electron/proton transfer pathways in the quinol:fumarate reductase from Desulfovibrio gigas. Sci Rep 8:14935 (2018) doi:10.1038/s41598-018-33193-5
